ganglioside, GD1b
Mus musculus, Comparative Toxicogenomics Database, MeSH C033851

Interactions in context:
- ganglioside, GD1b analog inhibits the reaction [[lipopolysaccharide, E. coli O26-B6 results in increased activity of NOS2 protein] which results in increased secretion of Nitrites] (PMID 31202640)
- ganglioside, GD1b inhibits the reaction [[lipopolysaccharide, E. coli O26-B6 results in increased activity of NOS2 protein] which results in increased secretion of Nitrites] (PMID 31202640)
